N-Oleoyl-N-methyltaurine: biotransformation pathway (enviPath, EAWAG-BBD)

N-Oleoyl-N-methyltaurine is an amphoteric surfactant used in insecticides, antimicrobials, skin cream, detergents, cosmetics, paper pulping and mining industries. Although widely used, little toxicology data exists. Major environmental or toxic effects have not been observed. N-Oleoyl-N-methyltaurine is hydrolyzed to oleate and N-methyltaurine in P. alcaligenes. Oleate can form a CoA thioester and then is subject to beta-oxidation or can be used for biosynthesis of unsaturated fatty acids, while N-methyltaurine is transported out of the cell ([http://www.ncbi.nlm.nih.gov/pubmed/18783436|Denger et al., 2008]). N-Methyltaurine is converted to methylamine by Alcaligenes faecalis MT1. Methylamine is then excreted from the cell. The other byproduct of the reaction, sulfoacetaldehyde, is converted to acetylphosphate and sulfite via an inducible sulfoacetaldehyde acetyltransferase. Sulfite is oxidized to sulfate in the presence of an undefined sulfite dehydrogenase with ferricyanide as the electron acceptor and is excreted from the cell. Acetylphosphate is a biochemical intermediate in metabolism ([http://www.ncbi.nlm.nih.gov/pubmed/16549680|Weinitschke et al., 2006]). Paracoccus denitrificans can use methylamine dehydrogenase (MADH), to oxidize methylamine to formaldehyde which is a biochemical intermediate in metabolism ([http://www.ncbi.nlm.nih.gov/pubmed/11133961|Harms et al., 2001]).